Curated chemical-gene interactions, Comparative Toxicogenomics Database
Organism: Bos taurus

Interactions in context:
- [Copper binds to XDH protein] affects the reaction [XDH protein results in increased oxidation of the compound] (PMID 19578725)
- [the compound co-treated with XDH protein] results in increased abundance of Superoxides (PMID 19268487)
- XDH protein modified form results in increased metabolism of the compound (PMID 21167141)
- XDH protein results in increased oxidation of the compound (PMID 19578725)

Compound: Xanthine (MeSH D019820)
